MNXR201618: reaction in the MetaNetX namespace

Reaction: PMF (MNXM01) [side 1] + L-lysyl-glycine (MNXM1366884) [side 1] = PMF (MNXM01) [side 2] + L-lysyl-glycine (MNXM1366884) [side 2]
Mass and charge balanced. Transport between compartments.
Compounds:
- PMF (MNXM01; mnx:PMF), H, charge 1, SMILES [H+]
- L-lysyl-glycine (MNXM1366884; chebi:191202), C8H18N3O3, charge 1, SMILES [NH3+]CCCC[C@H]([NH3+])C(=O)NCC(=O)[O-]

The same reaction in each source database:
- Rhea 71679: L-lysyl-glycine(out) + H(+)(out) = L-lysyl-glycine(in) + H(+)(in)
